N,N-dihydroxypentahomomethionine (cpd24139) in ModelSEED biochemistry

formula C10H20NO4S, charge -1, mass 251.0; SMILES CSCCCCCCC[C@@H](C(=O)[O-])N(O)O; InChIKey RIBOHFDQFNREER-VIFPVBQESA-M

Synonyms: (2S)-2-(dihydroxyamino)-9-(methylsulfanyl)nonanoate; N,N-dihydroxy-L-pentahomomethionine

MetaCyc CPD-14040; ChEBI 134671

Formed in:
- NADPH + O2 + H+ + N-hydroxypentahomomethionine => H2O + NADP + N,N-dihydroxypentahomomethionine (rxn23306, EC 1.14.13.-)
- O2 + Reduced flavin + N-hydroxypentahomomethionine <=> H2O + H+ + Flavin + N,N-dihydroxypentahomomethionine (rxn47550)
- O2 + N-hydroxy-L-pentahomomethionine + reduced [NADPH--hemoprotein reductase] <=> H2O + H+ + N,N-dihydroxypentahomomethionine + oxidized [NADPH--hemoprotein reductase] (rxn49705)
Consumed in:
- H+ + N,N-dihydroxypentahomomethionine => H2O + CO2 + 8-Methylthiooctanaldoxime (rxn23307, EC 1.14.13.-)